Glucose
Mytilus galloprovincialis, Comparative Toxicogenomics Database, MeSH D005947

Effects on cell and tissue processes:
- [sodium arsenate results in decreased regulation of primary metabolic process] which results in decreased abundance of Glucose, in Tissues (PMID 26901476)
